Insulin-resistant diabetes mellitus with acanthosis nigricans
KEGG disease H01228
Also called: Type A insulin resistance
Category: Metabolic disease; Endocrine disease

Insulin-resistant diabetes mellitus with acanthosis nigricans (IRAN) is an unusual cause of diabetes that result from metabolic abnormalities associated with mutations of the insulin receptor (INSR) gene, characterized by phenotypic description of extreme insulin resistance, acanthosis nigricans, and hyperandrogenism. Other phenotype of IRAN form includes hirsutism and polycystic ovarian disease in a patient who is usually not obese. There is no distinctive serum marker. Leprechaunism and the Rabson-Mendenhall syndrome also have mutations in INSR with subsequent alterations in insulin receptor function and extreme insulin resistance.

Genes:
  INSR (insulin receptor)

Pathways:
  Insulin resistance (hsa04931)
  Insulin signaling pathway (hsa04910)
  Regulation of lipolysis in adipocytes (hsa04923)

Networks:
  Hormone/cytokine signaling (nt06325)

Classification:
  Human diseases in ICD-11 classification > 05 Endocrine, nutritional or metabolic diseases > Endocrine diseases > Diabetes mellitus > 5A13  Diabetes mellitus, other specified type
  Pathway-based classification of diseases > Endocrine system > nt06325  Hormone/cytokine signaling

Cross-references:
  ICD-11: 5A13.1
  MeSH: C562710
  OMIM: 610549

References:
  Diagnosis and classification of diabetes mellitus. Diabetes Care 35 Suppl 1:S64-71 (2012) doi:10.2337/dc12-s064
  Musso C et al. Clinical course of genetic diseases of the insulin receptor (type A and Rabson-Mendenhall syndromes): a 30-year prospective. Medicine (Baltimore) 83:209-22 (2004) PMID:15232309 [INSR]
